EC 3.5, Acting on carbon-nitrogen bonds, other than peptide bonds (SABIO-RK enzyme)
Class: Hydrolases > Acting on carbon-nitrogen bonds, other than peptide bonds

Reactions measured:
- H2O + Glucoselysine 6-phosphate <-> L-Lysine + Fructose 6-phosphate
- H2O + Fructosevaline 6-phosphate <-> Glucose 6-phosphate + Valine
- H2O + Fructoseglycine 6-phosphate <-> Glycine + Glucose 6-phosphate
- H2O + Fructoselysine 6-phosphate <-> Glucose 6-phosphate + Lysine